WNT SIGNALING PATHWAY: AGING GRACEFULLY AS A PROTECTIONIST?
THE WNT SIGNALING PATHWAY: AGING GRACEFULLY AS A PROTECTIONIST?. Kenneth Maiese, et al. Pharmacol Ther. ;118(1):58-81. PMC2432088, F3

Wnt signaling begins with Frizzled (FZD) receptors resulting in the activation of Dishevelled (DVL) followed by the inhibition of glycogen synthase kinase (GSK-3β), Axin, and adenomatous polyposis coli (APC) tumor suppressor protein complex. The suppressed GSK-3β, Axin and APC complex prevents phosphorylation (p) of β-catenin and leads to the accumulation of β-catenin. β-catenin enters into cellular nucleus and contributes to the formation of Lef/Tcf lymphocyte enhancer factor/T cell factor (Lef/Tcf) and β-catenin complex that may cooperate with factors activated by other signaling pathways resulting in cellular proliferation, differentiation, survival and apoptosis through the induction of target nuclear gene transcription. Interconnected pathways with Wnt involve IκB kinase (IKK), IκB, inhibitors of apoptotic protein (IAPs), the forkhead family members (FOXO), glycogen synthase kinase-3β (GSK-3β), nuclear factor-κB (NF-κB), mitochondrial membrane potential (ΔΨm), cytochrome c, (Cyto-c), and caspases. Ultimately these pathways converge upon early apoptotic injury with phosphatidylserine (PS) exposure and later apoptotic DNA degradation.
